Purine metabolism in Rhodotorula toruloides
Subsystem of rhto, a genome-scale metabolic model of Rhodotorula toruloides. It holds 85 reactions and 53 genes.

- 3',5'-cyclic dAMP + H2O → dAMP + H+ in the cytoplasm. 3',5'-cyclic-nucleotide phosphodiesterase (EC 3.1.4.53), encoded by RHTO_00737. Included by getModelFromHomology
- 3',5'-cyclic IMP + H2O → H+ + IMP in the cytoplasm. 3',5'-cyclic-nucleotide phosphodiesterase (EC 3.1.4.53), encoded by RHTO_00737. Included by getModelFromHomology
- GTP + IMP + L-aspartate → adenylo-succinate + GDP + 2 H+ + phosphate in the cytoplasm. adenylosuccinate synthase (EC 6.3.4.4), encoded by RHTO_02257. Included by getModelFromHomology
- adenylo-succinate ⇌ AMP + fumarate in the cytoplasm. adenylosuccinate lyase (EC 4.3.2.2), encoded by RHTO_00111. Included by getModelFromHomology
- H2O + IMP + NAD → H+ + NADH + xanthosine-5-phosphate in the cytoplasm. IMP dehydrogenase (EC 1.1.1.205), encoded by RHTO_05912. Included by getModelFromHomology
- ATP + H2O + L-glutamine + xanthosine-5-phosphate → AMP + diphosphate + GMP + 2 H+ + L-glutamate in the cytoplasm. GMP synthase (EC 6.3.5.2), encoded by RHTO_00066. Included by getModelFromHomology
- ATP + GMP → ADP + GDP in the cytoplasm. guanylate kinase (EC 2.7.4.8), encoded by RHTO_00759. Included by getModelFromHomology
- dATP + GMP ⇌ dADP + GDP in the cytoplasm. guanylate kinase (GMP:dATP) (EC 2.7.4.8), encoded by RHTO_00759. Included by getModelFromHomology
- ATP + dADP → ADP + dATP in the cytoplasm. nucleoside diphosphate kinase (EC 2.7.4.6), encoded by RHTO_03292. Included by getModelFromHomology
- phosphoribosyl-formamido-carboxamide ⇌ H2O + IMP in the cytoplasm. inosine monophosphate cyclohydrolase (EC 2.1.2.3, 3.5.4.10), encoded by RHTO_04819. Included by getModelFromHomology
- 3',5'-cyclic CMP + H2O → CMP + H+ in the cytoplasm. 3',5'-cyclic-nucleotide phosphodiesterase (EC 3.1.4.53), encoded by RHTO_00737. Included by getModelFromHomology
- adenine + H+ + H2O → ammonium + hypoxanthine in the cytoplasm. adenine deaminase (EC 3.5.4.2), encoded by RHTO_05597. Included by getModelFromHomology
- hypoxanthine + PRPP → diphosphate + IMP in the cytoplasm. hypoxanthine phosphoribosyltransferase (Hypoxanthine) (EC 2.4.2.8), encoded by RHTO_04846. Included by getModelFromHomology
- inosine + phosphate ⇌ alpha-D-ribose 1-phosphate(2-) + hypoxanthine in the cytoplasm. inosine phosphorylase (EC 2.4.2.1), encoded by RHTO_05997. Included by getModelFromHomology
- alpha-D-ribose 1-phosphate(2-) ⇌ ribose-5-phosphate in the cytoplasm. phosphopentomutase (EC 5.4.2.2, 5.4.2.7), encoded by RHTO_01766 or RHTO_07820. Included by getModelFromHomology
- ATP + ribose-5-phosphate → AMP + H+ + PRPP in the cytoplasm. phosphoribosylpyrophosphate synthetase (EC 2.7.6.1), encoded by RHTO_02591 or RHTO_04328. Included by getModelFromHomology
- adenine + PRPP → AMP + diphosphate in the cytoplasm. adenine phosphoribosyltransferase (EC 2.4.2.7), encoded by RHTO_05149. Included by getModelFromHomology
- guanine + PRPP → diphosphate + GMP in the cytoplasm. guanine phosphoribosyltransferase (EC 2.4.2.8), encoded by RHTO_04846. Included by getModelFromHomology
- H2O + L-glutamine + PRPP → 5-phosphoribosylamine + diphosphate + L-glutamate in the cytoplasm. phosphoribosylpyrophosphate amidotransferase (EC 2.4.2.14), encoded by RHTO_02924. Included by getModelFromHomology
- 5-phosphoribosylamine + ATP + L-glycine → 5-phospho-ribosyl-glycineamide + ADP + H+ + phosphate in the cytoplasm. phosphoribosylglycinamidine synthetase (EC 6.3.3.1, 6.3.4.13), encoded by RHTO_01050. Included by getModelFromHomology
- 10-formyl-THF + 5-phospho-ribosyl-glycineamide → 5'-phosphoribosyl-N-formylglycineamide + H+ + THF in the cytoplasm. glycinamide ribotide transformylase (EC 2.1.2.2), encoded by RHTO_01888. Included by getModelFromHomology
- 5'-phosphoribosyl-N-formylglycineamide + ATP + H2O + L-glutamine → 5'-phosphoribosyl-N-formylglycineamidine + ADP + H+ + L-glutamate + phosphate in the cytoplasm. 5'-phosphoribosylformyl glycinamidine synthetase (EC 6.3.5.3), encoded by RHTO_02389. Included by getModelFromHomology
- 5'-phosphoribosyl-N-formylglycineamidine + ATP → 5'-phosphoribosyl-5-aminoimidazole + ADP + 2 H+ + phosphate in the cytoplasm. phopshoribosylaminoimidazole synthetase (EC 6.3.3.1, 6.3.4.13), encoded by RHTO_01050. Included by getModelFromHomology
- 5'-phosphoribosyl-5-aminoimidazole + ATP + CO2 + H2O → ADP + H+ + phosphate + phosphoribosyl-carboxy-aminoimidazole in the cytoplasm. phosphoribosylaminoimidazole-carboxylase (EC 4.1.1.21), encoded by RHTO_02297. Included by getModelFromHomology
- ATP + L-aspartate + phosphoribosyl-carboxy-aminoimidazole → 5'-phosphoribosyl-4-(N-succinocarboxamide)-5-aminoimidazole + ADP + H+ + phosphate in the cytoplasm. phosphoribosyl amino imidazolesuccinocarbozamide synthetase (EC 6.3.2.6), encoded by RHTO_04173. Included by getModelFromHomology
- 5'-phosphoribosyl-4-(N-succinocarboxamide)-5-aminoimidazole → AICAR + fumarate in the cytoplasm. adenylosuccinate lyase (AICAR) (EC 4.3.2.2), encoded by RHTO_00111. Included by getModelFromHomology
- 10-formyl-THF + AICAR ⇌ phosphoribosyl-formamido-carboxamide + THF in the cytoplasm. phosphoribosylaminoimidazolecarboxamide formyltransferase (EC 2.1.2.3, 3.5.4.10), encoded by RHTO_04819. Included by getModelFromHomology
- 5-phospho-ribosyl-glycineamide + ATP + formate → 5'-phosphoribosyl-N-formylglycineamide + ADP + phosphate in the cytoplasm. glycinamide ribonucleotide transformylase (EC 2.1.2.-), encoded by RHTO_02297. Included by getModelFromHomology
- guanosine + phosphate ⇌ alpha-D-ribose 1-phosphate(2-) + guanine in the cytoplasm. guanosine phosphorylase (EC 2.4.2.1), encoded by RHTO_05997. Included by getModelFromHomology
- guanine + H+ + H2O → 9H-xanthine + ammonium in the cytoplasm. guanine deaminase (EC 3.5.4.3), encoded by RHTO_00312. Included by getModelFromHomology
- 9H-xanthine + H2O + NAD → urate + H+ + NADH in the cytoplasm. xanthine dehydrogenase (EC 1.17.1.4), encoded by RHTO_00034. Included by getModelFromHomology
- urate + H2O + oxygen → 5-hydroxyisourate + hydrogen peroxide in the cytoplasm. urate oxidase (EC 1.7.3.3), encoded by RHTO_03331. Included by getModelFromHomology
- adenosine + H+ + H2O → ammonium + inosine in the cytoplasm. adenosine deaminase (EC 3.5.4.2), encoded by RHTO_05597. Included by getModelFromHomology
- adenosine + ATP → ADP + AMP + H+ in the cytoplasm. adenosine kinase (EC 2.7.1.20), encoded by RHTO_05920. Included by getModelFromHomology
- AMP + H+ + H2O → ammonium + IMP in the cytoplasm. adenosine monophosphate deaminase (EC 3.5.4.6), encoded by RHTO_00810. Included by getModelFromHomology
- ATP → 3',5'-cyclic AMP + diphosphate in the cytoplasm. adenylate cyclase (EC 4.6.1.1), encoded by RHTO_06310. Included by getModelFromHomology
- 3',5'-cyclic AMP + H2O → AMP + H+ in the cytoplasm. 3',5'-cyclic-nucleotide phosphodiesterase (EC 3.1.4.17, 3.1.4.53), encoded by RHTO_00737 or RHTO_01788. Included by getModelFromHomology
- AMP + ATP → 2 ADP in the cytoplasm. adenylate kinase (EC 2.7.4.3), encoded by RHTO_02749 or RHTO_03117 or RHTO_04701. Included by getModelFromHomology
- AMP + ATP → 2 ADP in the mitochondrion. adenylate kinase (EC 2.7.4.10), encoded by RHTO_02749 or RHTO_03117. Included by getModelFromHomology
- AMP + GTP ⇌ ADP + GDP in the mitochondrion. adenylate kinase (GTP) (EC 2.7.4.10), encoded by RHTO_02749 or RHTO_03117. Included by getModelFromHomology
- allantoin + H2O ⇌ allantoate + H+ in the cytoplasm. allantoinase, reaction (EC 3.5.2.5), encoded by RHTO_00639 or RHTO_00648. Included by getModelFromHomology
- allantoate + H2O ⇌ urea + ureidoglycolic acid in the cytoplasm. allantoate amidinohydrolase (EC 3.5.3.4), encoded by RHTO_08154. Included by getModelFromHomology
- 2 H+ + H2O + ureidoglycolic acid → 2 ammonium + CO2 + glyoxylate in the cytoplasm. ureidoglycolate hydrolase (EC 4.3.2.3), encoded by RHTO_08154. Included by getModelFromHomology
- ADP + ATP + H+ → P(1),P(4)-bis(5'-adenosyl) tetraphosphate + phosphate in the cytoplasm. ATP adenylyltransferase (EC 2.7.7.5, 2.7.7.53), encoded by RHTO_02552. Included by getModelFromHomology
- H2O + P(1),P(4)-bis(5'-adenosyl) tetraphosphate ⇌ 2 ADP + 2 H+ in the cytoplasm. Ap4A hydrolase (EC 3.6.1.29), encoded by RHTO_07257. Included by getModelFromHomology
- ATP [cytoplasm] + H2O [cytoplasm] → ADP [cytoplasm] + H+ [extracellular] + phosphate [cytoplasm]. ATPase, cytosolic (EC 3.6.1.5, 3.6.3.6), encoded by RHTO_00390. Included by getModelFromHomology
- 2'-deoxyadenosine + H+ + H2O → 2'-deoxyinosine + ammonium in the cytoplasm. deoxyadenosine deaminase (EC 3.5.4.2), encoded by RHTO_05597. Included by getModelFromHomology
- ATP + dGMP ⇌ ADP + dGDP in the cytoplasm. deoxyguanylate kinase (dGMP:ATP) (EC 2.7.4.8), encoded by RHTO_00759. Included by getModelFromHomology
- ATP + dGDP → ADP + dGTP in the cytoplasm. nucleoside diphosphate kinase (EC 2.7.4.6), encoded by RHTO_03292. Included by getModelFromHomology
- ADP + H2O → AMP + H+ + phosphate in the cytoplasm. nucleoside diphosphatase (EC 3.6.1.5), encoded by RHTO_00390. Included by getModelFromHomology
- GDP + H2O → GMP + H+ + phosphate in the cytoplasm. nucleoside diphosphatase (EC 3.6.1.5), encoded by RHTO_00390. Included by getModelFromHomology
- H2O + UDP → H+ + phosphate + UMP in the cytoplasm. nucleoside diphosphatase (EC 3.6.1.5), encoded by RHTO_00390. Included by getModelFromHomology
- ATP + dTDP → ADP + dTTP in the cytoplasm. nucleoside diphosphate kinase (EC 2.7.4.6), encoded by RHTO_03292. Included by getModelFromHomology
- ATP + GDP → ADP + GTP in the cytoplasm. nucleoside diphosphate kinase (EC 2.7.4.6), encoded by RHTO_03292. Included by getModelFromHomology
- ATP + dIDP ⇌ ADP + dITP in the cytoplasm. nucleoside diphosphate kinase (EC 2.7.4.6), encoded by RHTO_03292. Included by getModelFromHomology
- dITP + H2O → 2'-deoxyinosine-5-phosphate + diphosphate + H+ in the cytoplasm. 2'-Deoxyinosine-5'-triphosphate pyrophosphohydrolase (EC 3.6.1.19), encoded by RHTO_07202. Included by getModelFromHomology
- ATP + dUDP ⇌ ADP + dUTP in the cytoplasm. nucleoside diphosphate kinase (EC 2.7.4.6), encoded by RHTO_03292. Included by getModelFromHomology
- GTP + H2O → GDP + H+ + phosphate in the cytoplasm. nucleoside triphosphatase (EC 3.6.1.5), encoded by RHTO_00390 or RHTO_00975 or RHTO_01584 or RHTO_02880 or RHTO_05705. Included by getModelFromHomology
- ATP + UDP → ADP + UTP in the cytoplasm. nucleoside-diphosphate kinase (ATP:UDP) (EC 2.7.4.6), encoded by RHTO_03292. Included by getModelFromHomology
- H2O + UTP → H+ + phosphate + UDP in the cytoplasm. nucleoside triphosphatase (EC 3.6.1.5), encoded by RHTO_00390. Included by getModelFromHomology
- D-glucose 6-phosphate ⇌ D-glucose 1-phosphate in the cytoplasm. phosphoglucomutase (EC 5.4.2.2), encoded by RHTO_07820. Included by getModelFromHomology
- nicotinamide ribose + phosphate → alpha-D-ribose 1-phosphate(2-) + H+ + nicotinamide in the cytoplasm. purine-nucleoside phosphorylase (EC 2.4.2.1, 2.4.2.28, 3.2.2.3), encoded by RHTO_04784 and RHTO_05934 and RHTO_05997. Identified from homology to Yarrowia lipolytica
- guanosine + phosphate ⇌ alpha-D-ribose 1-phosphate(2-) + guanine in the mitochondrion. guanosine phosphorylase (EC 2.4.2.1), encoded by RHTO_05997. Included by getModelFromHomology
- ADP + H+ + phosphoenolpyruvate → ATP + pyruvate in the cytoplasm. pyruvate kinase (EC 2.7.1.40), encoded by RHTO_01610. Included by getModelFromHomology
- ADP + TRX1 → dADP + H2O + TRX1 disulphide in the cytoplasm. ribonucleotide reductase (EC 1.17.4.1), encoded by RHTO_01070 or RHTO_04356 or RHTO_06445. Included by getModelFromHomology
- ADP + TRX1 → dADP + H2O + TRX1 disulphide in the nucleus. ribonucleotide reductase (EC 1.17.4.1), encoded by RHTO_01070 or RHTO_04356 or RHTO_06445. Included by getModelFromHomology
- CDP + TRX1 → dCDP + H2O + TRX1 disulphide in the nucleus. ribonucleotide reductase (EC 1.17.4.1), encoded by RHTO_01070 or RHTO_04356 or RHTO_06445. Included by getModelFromHomology
- GDP + TRX1 → dGDP + H2O + TRX1 disulphide in the cytoplasm. ribonucleotide reductase (EC 1.17.4.1), encoded by RHTO_01070 or RHTO_04356 or RHTO_06445. Included by getModelFromHomology
- GDP + TRX1 → dGDP + H2O + TRX1 disulphide in the nucleus. ribonucleotide reductase (EC 1.17.4.1), encoded by RHTO_01070 or RHTO_04356 or RHTO_06445. Included by getModelFromHomology
- ATP + H+ + sulphate → 5'-adenylyl sulfate + diphosphate in the cytoplasm. sulfate adenylyltransferase (EC 2.7.7.4), encoded by RHTO_04408. Included by getModelFromHomology
- 5'-adenylyl sulfate + ATP → 3'-phospho-5'-adenylyl sulfate + ADP + H+ in the cytoplasm. adenylyl-sulfate kinase (EC 2.7.1.25), encoded by RHTO0S_04e07514g or RHTO_02079 or RHTO_04408. Included by getModelFromHomology
- ADP + H+ + sulphate → 5'-adenylyl sulfate + phosphate in the cytoplasm. sulfate adenylyltransferase (ADP) (EC 2.7.7.5, 2.7.7.53), encoded by RHTO_02552. Identified from homology, manual curation
- H2O + ADP-ribose → AMP + 2 H+ + ribose-5-phosphate in the cytoplasm. ADP-ribose ribophosphohydrolase (EC 3.6.1.13), encoded by RHTO_02512. Included by getModelFromHomology
- GTP + H2O → diphosphate + GMP + H+ in the cytoplasm. GTP diphosphohydrolase (diphosphate-forming); (EC 3.6.1.19), encoded by RHTO_07202. Included by getModelFromHomology
- GTP + H2O → 3',5'-cyclic GMP + diphosphate + H+ in the cytoplasm. GTP diphosphate-lyase (cyclizing; 3',5'-cyclic-GMP-forming) (EC 4.6.1.1), encoded by RHTO_06310. Included by getModelFromHomology
- 3',5'-cyclic GMP + H2O → GMP + H+ in the cytoplasm. 3',5'-cyclic-nucleotide phosphodiesterase (EC 3.1.4.53), encoded by RHTO_00737. Included by getModelFromHomology
- CDP + H2O → CMP + H+ + phosphate in the cytoplasm. nucleoside diphosphatase (EC 3.6.1.5), encoded by RHTO_00390. Included by getModelFromHomology
- H2O + IDP → H+ + IMP + phosphate in the cytoplasm. nucleoside diphosphatase (EC 3.6.1.5), encoded by RHTO_00390. Included by getModelFromHomology
- ATP + CDP → ADP + CTP in the cytoplasm. nucleoside diphosphate kinase (EC 2.7.4.6), encoded by RHTO_03292. Included by getModelFromHomology
- CTP + H2O → CDP + H+ + phosphate in the cytoplasm. nucleoside triphosphatase (EC 3.6.1.5), encoded by RHTO_00390. Included by getModelFromHomology
- CDP + TRX1 → dCDP + H2O + TRX1 disulphide in the cytoplasm. ribonucleotide reductase (EC 1.17.4.1), encoded by RHTO_01070 or RHTO_04356 or RHTO_06445. Included by getModelFromHomology
- ATP + dCDP → ADP + dCTP in the cytoplasm. nucleoside diphosphate kinase (EC 2.7.4.6), encoded by RHTO_03292. Included by getModelFromHomology
- ATP + IDP → ADP + ITP in the cytoplasm. nucleoside diphosphate kinase (EC 2.7.4.6), encoded by RHTO_03292. Included by getModelFromHomology
- H2O + ITP → H+ + IDP + phosphate in the cytoplasm. nucleoside triphosphatase (EC 3.6.1.5), encoded by RHTO_00390. Included by getModelFromHomology
- H2O + ITP → diphosphate + H+ + IMP in the cytoplasm. Inosine 5'-triphosphate pyrophosphohydrolase (EC 3.6.1.19), encoded by RHTO_07202. Included by getModelFromHomology

Genes: RHTO_00737, RHTO_01788, RHTO_02389, RHTO_05597, RHTO_05149, RHTO_05920, RHTO_00810, RHTO_06310, RHTO_02749, RHTO_03117, RHTO_04701, RHTO_00111, RHTO_02257, RHTO0S_04e07514g, RHTO_02079, RHTO_04408, RHTO_08154, RHTO_00639, RHTO_00648, RHTO_07257, RHTO_02552, RHTO_00390, RHTO_00759, RHTO_01888, RHTO_00066, RHTO_00312, RHTO_04846, RHTO_05912, RHTO_04819, RHTO_03292, RHTO_00975, RHTO_01584, RHTO_02880, RHTO_05705, RHTO_01050, RHTO_07820, RHTO_01766, RHTO_04173, RHTO_02297, RHTO_02924, RHTO_02591, RHTO_04328, RHTO_04784, RHTO_05934, RHTO_05997, RHTO_01610, RHTO_01070, RHTO_04356, RHTO_06445, RHTO_02512, RHTO_00034, RHTO_03331, RHTO_07202